Relations of Homo sapiens ABCC2 in Comparative Toxicogenomics Database, through Pathway Commons
This database curates links between chemicals and genes. Its gene-to-gene pairs are inferred by rule, often only because both genes are linked to the same chemical, so the cited papers may not show a direct effect.

ABCC2 catalyses a step that follows the step catalysed by ABCC10 [PMID 19841739, 19952419]; CYP3A4 [PMID 14722317, 22524704]; SLC31A1 [PMID 15985617, 25594011].
ABCC2 catalyses a step that precedes the step catalysed by ABCC1 [PMID 15744065, 22027652]; ABCC3 [PMID 22027652]; AGT [PMID 17666345, 29681089]; AOX1 [PMID 15864128, 20444863]; FPGS [PMID 15864128, 20072153, 25013492]; GSTA1 [PMID 21504230, 31348918]; GSTA3 [PMID 21504230, 31348918]; GSTM1 [PMID 21504230, 31348918]; GSTP1 [PMID 21504230, 31348918]; GSTT1 [PMID 21504230, 31348918]; IFNG [PMID 28242320, 29681089, 34352350]; INS [PMID 20960276, 26364587, 29681089]; MPO [PMID 29681089, 34085520]; MTHFR [PMID 15753437, 15864128, 19391036]; MTR [PMID 15753437, 15864128]; NOS3 [PMID 20562903, 29681089]; TCN2 [PMID 15753437, 15864128]; TNF [PMID 29681089, 32613688].
ABCC2 changes the state of ABCC1 [PMID 15652233, 15901800, 18180276, 18336795, 32003934]; AHR [PMID 18180859, 29681089, 29724254, 32376357]; ALB [PMID 15864128, 27605418]; AR [PMID 12970580, 15864128, 24555532, 25752796, 29681089]; AREG [PMID 22820758, 23159501, 23548138, 29681089]; ATF6 [PMID 19675143, 20554909, 29681089]; AVP [PMID 3176582, 15864128]; BAK1 [PMID 28189646, 29681089]; BCL2L1 [PMID 28189646, 29681089]; BID [PMID 12576300, 15126337, 15663564, 17265450, 18180276, 29681089 and 1 more]; CASP1 [PMID 28814068, 29681089, 30878009, 31313453, 31836503, 33159583 and 2 more]; CASP3 [PMID 10222263, 15126337, 15864128, 16946128, 18483502, 20554909 and 21 more]; CASP7 [PMID 10222263, 15864128, 18483502, 24967384, 29681089, 31348918 and 1 more]; CASP8 [PMID 19728331, 34252480]; CASP9 [PMID 19675143, 26867688, 29681089, 32985769, 34718062]; CCK [PMID 16046661, 25106415]; CCL2 [PMID 10359894, 10919993, 15864128, 17618502, 20026096, 20801209 and 6 more]; CCL5 [PMID 10359894, 10919993, 13678430, 29681089, 32487172]; CDKN2A [PMID 29681089, 31551408]; CGAS [PMID 31348918, 36435412]; CHEK1 [PMID 15864128, 22484375]; CREB1 [PMID 15864128, 25575725]; CRP [PMID 19675143, 29681089]; CSF2 [PMID 8398164, 10051702, 10645887, 11694458, 17618502, 19460412 and 7 more]; CSF3 [PMID 20026096, 29681089].
ABCC2 changes the state of CXCL1 [PMID 23638009, 25219656, 27377055, 28555929, 29681089, 31822346]; CXCL10 [PMID 13678430, 29681089]; CXCL8 [PMID 8398164, 8584542, 10051702, 10359894, 10919993, 15744755 and 36 more]; CYCS [PMID 10222263, 10356289, 10358093, 29681089]; CYP1A1 [PMID 18180859, 29681089, 29724254, 32376357]; DHFR [PMID 15864128, 34953855]; DNMT1 [PMID 29681089, 31551408]; DNMT3B [PMID 29681089, 31551408]; DUT [PMID 19015155, 34252480]; E2F1 [PMID 15864128, 22484375]; EP300 [PMID 17395887, 29681089]; EREG [PMID 29681089, 29703138]; ESR1 [PMID 15253042, 29681089]; EZH2 [PMID 29681089, 31551408]; FGF2 [PMID 29681089, 31026735]; GSTA1 [PMID 9826190, 15147239, 16046661]; GUCY1A1 [PMID 29681089]; GUCY1B1 [PMID 29681089]; HPRT1 [PMID 22303861, 28454271, 29681089, 31348918, 36435412]; HRH1 [PMID 11238657, 17133778, 18180276, 19652466, 25020133]; HSPA1A [PMID 19675143, 29681089]; IDO1 [PMID 16834326, 29681089]; IFNG [PMID 13678430, 15864128, 16321374, 19159656, 28253935, 29202419 and 2 more]; IGBP1 [PMID 27393157, 29984889, 31348918]; IL10 [PMID 13678430, 17618502, 23638009, 26588473, 29681089, 32620109].
ABCC2 changes the state of IL13 [PMID 15864128, 27605418, 29681089, 32725971, 36549504]; IL17A [PMID 29681089, 31086988, 35670047]; IL18 [PMID 17630318, 29681089]; IL1A [PMID 21818627, 23962744, 28341207, 29103985, 29681089]; IL1B [PMID 15744755, 15864128, 17618502, 18406506, 18700232, 20026096 and 20 more]; IL2 [PMID 15864128, 16321374]; IL24 [PMID 29681089, 29703138]; IL4 [PMID 19159656, 23618096, 29681089]; IL5 [PMID 13678430, 26588473, 29681089, 32725971]; IL6 [PMID 8584542, 11216681, 15744755, 15864128, 16321374, 17301066 and 46 more]; IL7 [PMID 20026096, 29681089]; KAT2B [PMID 15864128, 22484375]; KDM2A [PMID 29681089, 31551408]; KEAP1 [PMID 20722399, 31348918]; LYZ [PMID 29681089, 31301536]; MMP1 [PMID 19337515, 29681089, 29731195]; MMP2 [PMID 15663564, 18180276, 26179980, 29559844, 29681089]; MMP9 [PMID 29681089, 29716632, 35247514]; MT1A [PMID 10548558, 29681089]; MUC5AC [PMID 29681089, 29787794]; NFKB1 [PMID 16890772, 29681089]; NOTCH1 [PMID 29681089, 33159583]; PARP1 [PMID 10811113, 15126337, 15864128, 16024610, 16243822, 17286800 and 9 more]; PDGFB [PMID 28189646, 29681089]; PGR [PMID 15864128, 25752796, 34252480].
ABCC2 changes the state of PPP2CA [PMID 22000993, 27393157, 29984889, 31348918, 34740672]; PPP2R1A [PMID 27393157, 29984889, 31348918]; PTGS2 [PMID 17395887, 29681089]; PTK2 [PMID 9388267, 9706149, 9755104, 10811113, 10828028, 12606818 and 20 more]; RB1 [PMID 15864128, 22484375]; RELA [PMID 16890772, 21665565, 29681089]; SOD2 [PMID 15864128, 25575725]; SP1 [PMID 19015155, 34252480]; TET1 [PMID 29681089, 31551408]; TGFA [PMID 22820758, 24555532, 29681089]; TGFB1 [PMID 11216681, 15744755, 29681089]; TIMELESS [PMID 31348918, 36435412]; TIMP1 [PMID 29681089, 29716632, 31743964]; TK1 [PMID 22303861, 28454271, 29681089]; TNF [PMID 8398164, 8886760, 9363475, 10919993, 13678430, 15613243 and 32 more]; TNFRSF11B [PMID 15593184, 15864128]; TP53 [PMID 19015155, 34252480]; TSLP [PMID 18049884, 29681089, 31743964]; VEGFA [PMID 17630318, 29681089, 29703138, 31026735].
ABCC2 controls consumption of ATP [PMID 22027652]; ethanol [PMID 29681089].
ABCC2 controls expression of ABCC3 [PMID 16952291].
ABCC2 controls production of calcein [PMID 22027652]; lopinavir [PMID 22027652]; nitric oxide [PMID 29681089]; nitrogen dioxide [PMID 29681089].
ABCC2 has its expression controlled by CA9 [PMID 26305601]; CAT [PMID 22914566]; MYC; NFE2L2 [PMID 27180241]; PPARA [PMID 19710929]; PRKACA [PMID 27743861]; PRKACB [PMID 27743861]; PTGS2; PVT1 [PMID 35213076]; SPDL1 [PMID 24391030]; SULT2A1 [PMID 14570758].
ABCC2 has its state changed by CYP1A2 [PMID 12814970, 21689630]; CYP1B1 [PMID 15479032, 21689630]; SLC22A6 [PMID 21244849, 21689630]; SLCO1A2 [PMID 23562342, 28867436]; SLCO1B1 [PMID 16046661, 22394605, 23121773, 23562342, 23564645, 25106415 and 5 more]; SLCO1B3 [PMID 16046661, 23121773, 23562342, 25106415, 26888941, 31299240]; SLCO2B1 [PMID 16046661, 23121773, 23562342, 24285294, 25106415].
ABCC2 is affected by (2,4,5-trichlorophenoxy)acetic acid [PMID 10377250, 16426233]; 1,1,1-Trichloro-2-(o-chlorophenyl)-2-(p-chlorophenyl)ethane [PMID 24464585]; 17alpha-ethynylestradiol [PMID 14722317, 24685904, 26040663, 27090119, 27743861, 27818225]; 17beta-estradiol [PMID 19580841]; 17beta-estradiol 17-glucosiduronic acid [PMID 12704183, 29052767]; 2-(2-amino-3-methoxyphenyl)chromen-4-one [PMID 15896333]; 2-acetamidofluorene [PMID 10691972, 16381673, 16426233]; 2-tert-butylhydroquinone [PMID 11264000, 11836020]; 3',4',7-trihydroxyisoflavone [PMID 22914566]; 4'-epidoxorubicin [PMID 22914566, 23867903, 26335193]; 4,4'-sulfonyldiphenol [PMID 31601247]; 4-hydroxynon-2-enal [PMID 19326901]; 5(6)-carboxy-2',7'-dichlorofluorescein; 5-aza-2'-deoxycytidine [PMID 11509559]; 5-methoxypsoralen [PMID 29079042]; 6-bromoindirubin-3'-oxime [PMID 18624906]; ATP [PMID 24039982, 32472168]; Arsenic [PMID 25752797, 33736254, 36861143]; Arsenic Trioxide [PMID 21945491, 22214486, 22580103, 27736728, 30041384]; CGP 52608 [PMID 28238834]; Ca ++ [PMID 25862123]; Citalopram [PMID 12524417]; Citalopram analog [PMID 12524417]; Copper [PMID 25167922]; DDT [PMID 24464585, 31521043].
ABCC2 is affected by Docetaxel [PMID 19944135]; Erucin [PMID 15896333]; FR900359 [PMID 37730182]; Finrozole [PMID 23402939]; Ginkgolide A [PMID 19034627]; Glyphosate [PMID 32800223]; Goe 6976 [PMID 18972403, 20815017, 29052767]; Gold [PMID 36057382]; KT 5720 [PMID 26049102, 29052767]; L-ascorbic acid [PMID 19326901, 22914566]; LY294002 [PMID 15896333]; MK 571 [PMID 11455017, 12490585, 15282097, 15451006, 15590114, 15729621 and 14 more]; Midecamycin [PMID 15618715]; N-[2-(4-bromocinnamylamino)ethyl]isoquinoline-5-sulfonamide [PMID 26049102]; N-acetyl-L-cysteine [PMID 22914566, 23867903]; Nutlin-3 [PMID 35213076]; Omeprazole [PMID 35447140]; PhIP [PMID 18680760]; Pitavastatin [PMID 23562342]; Resveratrol [PMID 15955639, 21689630, 26394120]; Rosiglitazone [PMID 22646477, 25572481]; Tanshinone I [PMID 35243748]; Triptolide [PMID 36990132]; Verapamil [PMID 16636798]; Vincristine [PMID 19944135].
ABCC2 is affected by Y-27632 [PMID 20878077]; actinomycin D [PMID 26049102]; aflatoxin B1 [PMID 20106945, 23402939, 27153756]; antimonite [PMID 32076005]; aristolochic acid A [PMID 33212167]; arsenite(3-) [PMID 11836020, 31301398, 32076005, 34678219]; atazanavir sulfate [PMID 32152650]; atorvastatin [PMID 15616150, 23562342]; azathioprine [PMID 22623647, 27765674]; benzbromarone [PMID 22646477, 31348918]; benzo[a]pyrene [PMID 19770486, 21632981, 21715664, 22227637, 22316170, 26238291 and 2 more]; benzylpenicillin [PMID 12702717]; beta-naphthoflavone [PMID 11752103, 15833929, 16426233, 19737606, 22258563, 23064032]; bezafibrate [PMID 15258199]; biochanin A [PMID 15955639]; bisdemethoxycurcumin [PMID 15885658]; bisphenol A [PMID 18634814, 21786754, 30248606, 30903817, 31601247, 32145629 and 1 more]; bortezomib [PMID 21215737]; bosentan [PMID 27765674, 28369585, 29761207]; bromfenac [PMID 22646477]; bucladesine [PMID 26049102, 29052767]; butanal [PMID 26079696]; butylated hydroxyanisole [PMID 15833929, 16426233]; caffeine [PMID 35688186]; calcitriol [PMID 27107558].
ABCC2 is affected by carbamazepine [PMID 15371980, 17112801]; carboplatin [PMID 27692344]; celecoxib [PMID 22646477]; chenodeoxycholic acid [PMID 25055961, 25582706, 33819548]; chlordecone [PMID 24464585]; chloroquine [PMID 27692344]; chlorpyrifos [PMID 32800223]; cholic acid [PMID 11438506, 12971955, 15694933, 25055961, 25582706]; chrysin [PMID 15955639, 20457140]; cisplatin [PMID 20605904, 20737486, 21905038, 22023808, 22992436, 23770416 and 5 more]; clavulanic acid [PMID 34767876]; clotrimazole [PMID 11836020]; colforsin daropate hydrochloride [PMID 19580841, 26049102]; coniferyl aldehyde [PMID 26275128]; copper(II) sulfate [PMID 19549813]; coumarin [PMID 35688186]; curcumin [PMID 15885658, 35243748]; cyclosporin A [PMID 11589784, 15618715, 16316932, 16356829, 20106945, 21865292 and 7 more]; deltamethrin [PMID 32800223]; demethoxycurcumin [PMID 15885658]; deoxycholic acid [PMID 33819548]; desloratadine [PMID 22095822]; dexamethasone [PMID 12429353, 19118567, 20032058, 20832446, 20888898]; diclofenac [PMID 19022234, 22646477]; dicrotophos [PMID 28302478].
ABCC2 is affected by dieldrin [PMID 24464585]; disodium selenite [PMID 34678219]; dothiepin [PMID 12524417]; endosulfan [PMID 24464585]; fluoxetine [PMID 37386098]; fluvastatin [PMID 23562342]; formononetin [PMID 23867903]; fulvestrant [PMID 24685904, 31601247]; furosemide [PMID 12704183]; genistein [PMID 15955639, 21689630, 24685904, 26394120]; ginkgolide B [PMID 19034627]; glutathione [PMID 16002050]; glycochenodeoxycholic acid [PMID 33819548]; glycocholic acid [PMID 33819548]; glycodeoxycholic acid [PMID 33819548]; heptachlor [PMID 24464585]; hexadecanoic acid [PMID 33736254]; hydrogen peroxide [PMID 20044591]; icariside II [PMID 35802278]; indometacin [PMID 12702717, 12704183, 16026004, 16636798, 22646477, 29079042]; ketoconazole [PMID 19070657]; lipopolysaccharide [PMID 15205115]; lithocholic acid [PMID 20888898, 20977460, 25582706]; loratadine [PMID 22095822]; lovastatin [PMID 15616150, 23562342].
ABCC2 is affected by macitentan [PMID 28369585]; metformin [PMID 19022234]; methotrexate [PMID 22095822, 23897011]; methoxsalen [PMID 29079042]; methylarsonic acid [PMID 16436460, 24091636]; methylisothiazolinone [PMID 31629900]; metiram [PMID 32800223]; microcystin RR [PMID 31348918]; microcystin-LR [PMID 31348918]; montelukast [PMID 19952419]; myricetin [PMID 15670588, 15896345]; nocodazole [PMID 10691972]; norgestimate [PMID 16049127]; ochratoxin A [PMID 16251485, 23358140, 26505656]; oltipraz [PMID 12920174, 15833929, 16837569, 25752797, 34678219]; organoselenium compound [PMID 25167922]; paclitaxel [PMID 20737486]; pantoprazole [PMID 12702717]; paracetamol [PMID 21420995, 26690555, 29067470, 33819548, 35243748]; paroxetine [PMID 12524417]; perfluorooctane-1-sulfonic acid [PMID 32790152]; perfluorooctanoic acid [PMID 17681415, 32253466, 32790152]; phenobarbital [PMID 11328961, 15908472, 15986414, 16837569, 18473823, 19084549 and 10 more]; pirinixic acid [PMID 19710929]; pitavastatin [PMID 23562342].
ABCC2 is affected by polyphenol [PMID 15955639]; pravastatin [PMID 23562342]; probenecid [PMID 11477083, 12704183, 15849751, 15904671, 17478601, 27450509]; progesterone [PMID 16049127]; quercetin [PMID 15955639]; ribonucleotide; rifampicin [PMID 11836020, 12206135, 16837569, 16952291, 20832446, 22559005 and 3 more]; robinetin [PMID 15670588]; rosuvastatin calcium [PMID 23562342]; rotenone [PMID 36586010]; rubitecan [PMID 15342794]; senecionine [PMID 26100227, 31606820]; simvastatin [PMID 15616150, 23562342]; sodium arsenate [PMID 11408547, 12727804]; sodium arsenite [PMID 11408547, 11455017, 12727804, 16737587, 17324950, 20008137 and 10 more]; sodium dodecyl sulfate [PMID 31734321]; sodium selenide [PMID 34678219]; sulfinpyrazone [PMID 14569069]; sulforaphane [PMID 11264000, 15896333, 25841332, 27306194, 31838189, 34767876]; tartrazine [PMID 33819548]; tert-butyl hydroperoxide [PMID 22956110]; ticlopidine [PMID 22646477]; titanium dioxide [PMID 34973136]; tolvaptan [PMID 26507107]; topotecan [PMID 20457140].
ABCC2 is affected by trichostatin A [PMID 10691972]; triclosan [PMID 29849464, 32143076, 34681664]; troglitazone [PMID 19022234, 22646477]; urethane [PMID 28818685]; ursodeoxycholic acid [PMID 11438506, 15956029, 16952291, 18687751, 19067394]; valproic acid [PMID 21318169, 23527032, 27160211, 27765674, 29501571]; zearalenone [PMID 19580841, 19647055].
ABCC2 is in a complex with ATF2; JUN; RORA; RXRA.